Steroid hormone biosynthesis

ModelSEED model template for mycobacteria. Each reaction is followed by the functional roles that bring it into a model.

3-phosphoadenylylsulfate + Estradiol <=> Adenosine 3-5-bisphosphate + H+ + Estradiol-17beta 3-sulfate (rxn00385; conditional)
NAD + Pregnenolone <=> NADH + H+ + Progesterone (rxn01586; conditional)
  requires: 3beta-hydroxy-Delta5-steroid dehydrogenase (EC 1.1.1.145)
NADH + H+ + Progesterone <=> NAD + 20alpha-Hydroxyprogesterone (rxn01582; conditional)
  requires: 20alpha-hydroxysteroid dehydrogenase (EC 1.1.1.149)
NAD + 17alpha-Estradiol <=> NADH + H+ + Estrone (rxn01688; conditional)
  requires: estradiol 17alpha-dehydrogenase (EC 1.1.1.148)
3-phosphoadenylylsulfate + Estrone <=> Adenosine 3-5-bisphosphate + H+ + Estrone 3-sulfate (rxn01690; conditional)
H2O + Estrone 3-sulfate <=> Sulfate + H+ + Estrone (rxn02798; conditional)
NADH + O2 + H+ + Estrone <=> H2O + NAD + 2-Hydroxyestrone (rxn01694; conditional)
  requires: unspecific monooxygenase (EC 1.14.14.1)
S-Adenosyl-L-methionine + 2-Hydroxyestrone <=> S-Adenosyl-homocysteine + H+ + 2-Methoxyestrone (rxn03258; conditional)
3-phosphoadenylylsulfate + 2-Methoxyestrone <=> Adenosine 3-5-bisphosphate + H+ + 2-Methoxyestrone 3-sulfate (rxn00386; conditional)
NADP + 17alpha-Estradiol <=> NADPH + H+ + Estrone (rxn01689; conditional)
  requires: estradiol 17alpha-dehydrogenase (EC 1.1.1.148)
NADPH + O2 + H+ + Estrone <=> H2O + NADP + 2-Hydroxyestrone (rxn01695; conditional)
  requires: unspecific monooxygenase (EC 1.14.14.1)
NAD + Estradiol <=> NADH + H+ + Estrone (rxn01692; conditional)
  requires: 3(or 17)beta-hydroxysteroid dehydrogenase (EC 1.1.1.51) OR estradiol 17beta-dehydrogenase (EC 1.1.1.62)
NADPH + O2 + H+ + Estrone <=> H2O + NADP + 16alpha-Hydroxyestrone (rxn01696; conditional)
  requires: unspecific monooxygenase (EC 1.14.14.1)
NAD + Estriol <=> NADH + H+ + 16alpha-Hydroxyestrone (rxn03200; conditional)
  requires: estradiol 17beta-dehydrogenase (EC 1.1.1.62)
NADP + Estriol <=> NADPH + H+ + 16alpha-Hydroxyestrone (rxn03201; conditional)
  requires: estradiol 17beta-dehydrogenase (EC 1.1.1.62)
NADP + Estradiol <=> NADPH + H+ + Estrone (rxn01693; conditional)
  requires: 3(or 17)beta-hydroxysteroid dehydrogenase (EC 1.1.1.51) OR estradiol 17beta-dehydrogenase (EC 1.1.1.62)
UDPglucuronate + Estrone <=> UDP + H+ + Estrone glucuronide (rxn01697; conditional)
NAD + Androsterone <=> NADH + H+ + Androstanedione (rxn01793; conditional)
  requires: 3(or 17)alpha-hydroxysteroid dehydrogenase (EC 1.1.1.209) OR 3alpha-hydroxysteroid dehydrogenase (A-specific) (EC 1.1.1.213) OR 3alpha-hydroxysteroid dehydrogenase (B-specific) (EC 1.1.1.50)
NADPH + H+ + Androstenedione => NADP + Androstanedione (rxn22407; gapfilling)
NAD + DHA <=> NADH + H+ + Androstenedione (rxn01337; conditional)
  requires: 3beta-hydroxy-Delta5-steroid dehydrogenase (EC 1.1.1.145)
17alpha-Hydroxyprogesterone <=> Acetaldehyde + Androstenedione (rxn01341; conditional)
17alpha-Hydroxypregnenolone <=> Acetaldehyde + DHA (rxn12159; conditional)
3-phosphoadenylylsulfate + DHA <=> Adenosine 3-5-bisphosphate + H+ + Dehydroepiandrosterone sulfate (rxn02445; conditional)
H2O + Dehydroepiandrosterone sulfate <=> Sulfate + H+ + DHA (rxn02444; conditional)
NADPH + O2 + H+ + DHA <=> H2O + NADP + 16alpha-Hydroxydehydroepiandrosterone (rxn02448; conditional)
  requires: unspecific monooxygenase (EC 1.14.14.1)
NADH + H+ + 4-Androsten-16alpha-ol-3,17-dione <=> NAD + 16alpha-Hydroxydehydroepiandrosterone (rxn03198; conditional)
  requires: 3beta-hydroxy-Delta5-steroid dehydrogenase (EC 1.1.1.145)
NADP + Androsterone <=> NADPH + H+ + Androstanedione (rxn01794; conditional)
  requires: 3(or 17)alpha-hydroxysteroid dehydrogenase (EC 1.1.1.209) OR 3alpha-hydroxysteroid dehydrogenase (A-specific) (EC 1.1.1.213) OR 3alpha-hydroxysteroid dehydrogenase (B-specific) (EC 1.1.1.50)
UDPglucuronate + Androsterone <=> UDP + H+ + Androsterone glucuronide (rxn01795; conditional)
NADH + O2 + H+ + Estradiol <=> H2O + NAD + 2-OH-Estradiol (rxn02214; conditional)
  requires: unspecific monooxygenase (EC 1.14.14.1)
S-Adenosyl-L-methionine + 2-OH-Estradiol <=> S-Adenosyl-homocysteine + H+ + 2-Methoxyestradiol-17beta (rxn03260; conditional)
3-phosphoadenylylsulfate + 2-Methoxyestradiol-17beta <=> Adenosine 3-5-bisphosphate + H+ + 2-Methoxyestradiol-17beta 3-sulfate (rxn00387; conditional)
NADPH + O2 + H+ + Estradiol <=> H2O + NADP + Estriol (rxn02215; conditional)
  requires: unspecific monooxygenase (EC 1.14.14.1)
UDPglucuronate + Estriol <=> UDP + H+ + 16-Glucuronide-estriol (rxn03202; conditional)
NADPH + O2 + H+ + Estradiol <=> H2O + NADP + 2-OH-Estradiol (rxn02216; conditional)
  requires: unspecific monooxygenase (EC 1.14.14.1)
UDPglucuronate + Estradiol <=> UDP + H+ + Estradiol-17beta 3-glucuronide (rxn02217; conditional)
NADP + 17alpha,20alpha-Dihydroxypregn-4-en-3-one <=> NADPH + H+ + 17alpha-Hydroxyprogesterone (rxn02384; conditional)
  requires: 20alpha-hydroxysteroid dehydrogenase (EC 1.1.1.149)
O2 + 2 H+ + 17alpha-Hydroxyprogesterone + Reducedferredoxin <=> H2O + 21-Deoxycortisol + Oxidizedferredoxin (rxn11982; conditional)
NAD + 17alpha-Hydroxypregnenolone <=> NADH + H+ + 17alpha-Hydroxyprogesterone (rxn02385; conditional)
  requires: 3beta-hydroxy-Delta5-steroid dehydrogenase (EC 1.1.1.145)
NAD + Androstenediol <=> NADH + H+ + DHA (rxn02446; conditional)
  requires: 3(or 17)beta-hydroxysteroid dehydrogenase (EC 1.1.1.51)
NADPH + O2 + H+ + DHA <=> H2O + NADP + 7alpha-OH-DHEA (rxn14327; conditional)
NADP + Androstenediol <=> NADPH + H+ + DHA (rxn02447; conditional)
  requires: 3(or 17)beta-hydroxysteroid dehydrogenase (EC 1.1.1.51)
NADPH + H+ + Aldosterone <=> NADP + 11beta,21-Dihydroxy-3,20-oxo-5beta-pregnan-18-al (rxn02636; conditional)
NAD + 3alpha,11beta,21-Trihydroxy-20-oxo-5beta-pregnan-18-al <=> NADH + H+ + 11beta,21-Dihydroxy-3,20-oxo-5beta-pregnan-18-al (rxn03305; conditional)
  requires: 3alpha-hydroxysteroid dehydrogenase (B-specific) (EC 1.1.1.50)
NADP + 3alpha,11beta,21-Trihydroxy-20-oxo-5beta-pregnan-18-al <=> NADPH + H+ + 11beta,21-Dihydroxy-3,20-oxo-5beta-pregnan-18-al (rxn03306; conditional)
  requires: 3alpha-hydroxysteroid dehydrogenase (B-specific) (EC 1.1.1.50)
NAD + 21-Hydroxypregnenolone <=> NADH + H+ + DOC (rxn02905; conditional)
  requires: 3beta-hydroxy-Delta5-steroid dehydrogenase (EC 1.1.1.145)
O2 + 2 H+ + DOC + Reducedferredoxin <=> H2O + Corticosterone + Oxidizedferredoxin (rxn06507; conditional)
NAD + Corticosterone <=> NADH + H+ + 11-Dehydrocorticosterone (rxn02717; gapfilling)
NADP + Corticosterone <=> NADPH + H+ + 11-Dehydrocorticosterone (rxn02718; conditional)
  requires: 11beta-hydroxysteroid dehydrogenase (EC 1.1.1.146)
NAD + Etiocholan-3alpha-ol-17-one <=> NADH + H+ + 5beta-Androstane-3,17-dione (rxn03000; conditional)
  requires: 3alpha-hydroxy-5beta-androstane-17-one 3alpha-dehydrogenase (EC 1.1.1.152) OR 3alpha-hydroxysteroid dehydrogenase (B-specific) (EC 1.1.1.50)
NADP + 5beta-Androstane-3,17-dione <=> NADPH + H+ + Androstenedione (rxn14099; conditional)
NADP + Etiocholan-3alpha-ol-17-one <=> NADPH + H+ + 5beta-Androstane-3,17-dione (rxn03001; conditional)
  requires: 3alpha-hydroxysteroid dehydrogenase (B-specific) (EC 1.1.1.50)
UDPglucuronate + Etiocholan-3alpha-ol-17-one <=> UDP + H+ + Etiocholan-3alpha-ol-17-one 3-glucuronide (rxn03024; conditional)
NADPH + O2 + H+ + 17alpha-Hydroxypregnenolone <=> H2O + NADP + 17alpha,21-Dihydroxypregnenolone (rxn03196; conditional)
  requires: steroid 21-monooxygenase (EC 1.14.99.10)
O2 + 2 H+ + 17alpha,21-Dihydroxypregnenolone + Reducedferredoxin <=> H2O + 11beta,17alpha,21-Trihydroxypregnenolone + Oxidizedferredoxin (rxn12002; conditional)
NADH + H+ + Cortisol <=> NAD + 11beta,17alpha,21-Trihydroxypregnenolone (rxn02038; conditional)
  requires: 3beta-hydroxy-Delta5-steroid dehydrogenase (EC 1.1.1.145)
NADP + 4-Androsten-11beta-ol-3,17-dione <=> NADPH + H+ + Adrenosterone (rxn03256; conditional)
  requires: 11beta-hydroxysteroid dehydrogenase (EC 1.1.1.146)
NAD + Cortolone <=> NADH + H+ + Urocortisone (rxn03301; conditional)
  requires: 3alpha(or 20beta)-hydroxysteroid dehydrogenase (EC 1.1.1.53)
NAD + Urocortisone <=> NADH + H+ + 4,5beta-Dihydrocortisone (rxn03299; conditional)
  requires: 3alpha-hydroxysteroid dehydrogenase (B-specific) (EC 1.1.1.50)
NADP + 4,5beta-Dihydrocortisone <=> NADPH + H+ + Cortisone (rxn02070; conditional)
NAD + Cortisol <=> NADH + H+ + Cortisone (rxn02034; conditional)
NADP + Cortisol <=> NADPH + H+ + Cortisone (rxn02035; conditional)
  requires: 11beta-hydroxysteroid dehydrogenase (EC 1.1.1.146)
NAD + Cortol <=> NADH + H+ + Urocortisol (rxn03304; conditional)
  requires: 3alpha(or 20beta)-hydroxysteroid dehydrogenase (EC 1.1.1.53)
NAD + Urocortisol <=> NADH + H+ + 5beta-Pregnane-11beta,17alpha,21-triol-3,20-dione (rxn03302; conditional)
  requires: 3alpha-hydroxysteroid dehydrogenase (B-specific) (EC 1.1.1.50)
NADP + 5beta-Pregnane-11beta,17alpha,21-triol-3,20-dione <=> NADPH + H+ + Cortisol (rxn02039; conditional)
NAD + Tetrahydrocorticosterone <=> NADH + H+ + 5beta-Pregnane-11beta,21-diol-3,20-dione (rxn03307; conditional)
  requires: 3alpha-hydroxysteroid dehydrogenase (B-specific) (EC 1.1.1.50)
NADP + Tetrahydrocorticosterone <=> NADPH + H+ + 5beta-Pregnane-11beta,21-diol-3,20-dione (rxn03308; conditional)
  requires: 3alpha-hydroxysteroid dehydrogenase (B-specific) (EC 1.1.1.50)
NADP + Tetrahydrocorticosterone <=> NADPH + H+ + 5beta-Pregnane-3alpha,21-diol-11,20-dione (rxn03310; conditional)
  requires: 11beta-hydroxysteroid dehydrogenase (EC 1.1.1.146)
NAD + 5beta-Pregnane-3alpha,21-diol-11,20-dione <=> NADH + H+ + 21-Hydroxy-5beta-pregnane-3,11,20-trione (rxn03311; conditional)
  requires: 3alpha-hydroxysteroid dehydrogenase (B-specific) (EC 1.1.1.50)
2 H+ + 11-Dehydrocorticosterone <=> 21-Hydroxy-5beta-pregnane-3,11,20-trione (rxn15895; gapfilling)
NAD + 3alpha,20alpha,21-Trihydroxy-5beta-pregnane-11-one <=> NADH + H+ + 5beta-Pregnane-3alpha,21-diol-11,20-dione (rxn03313; conditional)
  requires: 3alpha(or 20beta)-hydroxysteroid dehydrogenase (EC 1.1.1.53)
NADP + 5beta-Pregnane-3alpha,21-diol-11,20-dione <=> NADPH + H+ + 21-Hydroxy-5beta-pregnane-3,11,20-trione (rxn03312; conditional)
  requires: 3alpha-hydroxysteroid dehydrogenase (B-specific) (EC 1.1.1.50)
NAD + Diol <=> NADH + H+ + 3alpha-Hydroxy-5beta-pregnane-20-one (rxn03316; conditional)
  requires: 3alpha(or 20beta)-hydroxysteroid dehydrogenase (EC 1.1.1.53)
NAD + 3alpha-Hydroxy-5beta-pregnane-20-one <=> NADH + H+ + 5beta-Pregnane-3,20-dione (rxn03314; conditional)
  requires: 3alpha-hydroxysteroid dehydrogenase (B-specific) (EC 1.1.1.50)
NADPH + H+ + Progesterone <=> NADP + 5beta-Pregnane-3,20-dione (rxn01588; conditional)
  requires: 3-oxo-5beta-steroid 4-dehydrogenase (EC 1.3.99.6)
NADP + 3alpha-Hydroxy-5beta-pregnane-20-one <=> NADPH + H+ + 5beta-Pregnane-3,20-dione (rxn03315; conditional)
  requires: 3alpha-hydroxysteroid dehydrogenase (B-specific) (EC 1.1.1.50)
NADH + H+ + Cortodoxone <=> NAD + 17alpha,21-Dihydroxypregnenolone (rxn03317; conditional)
  requires: 3beta-hydroxy-Delta5-steroid dehydrogenase (EC 1.1.1.145)
NADPH + O2 + H+ + 20alpha-Hydroxycholesterol <=> H2O + NADP + 17alpha,20alpha-Dihydroxycholesterol (rxn03320; conditional)
O2 + 2 H+ + Cortodoxone + Reducedferredoxin <=> H2O + Cortisol + Oxidizedferredoxin (rxn06262; conditional)
NADPH + H+ + Androstanolone <=> NADP + Androstan-3alpha,17beta-diol (rxn14041; conditional)
  requires: 3alpha-hydroxysteroid dehydrogenase (B-specific) (EC 1.1.1.50)
NADPH + O2 + H+ + Pregnenolone <=> H2O + NADP + 7alpha-Hydroxypregnenolone (rxn14164; conditional)
NADP + Allopregnan-20alpha-ol-3-one <=> NADPH + H+ + 5alpha-Pregnane-3,20-dione (rxn14177; conditional)
  requires: 20alpha-hydroxysteroid dehydrogenase (EC 1.1.1.149)
NADP + 5alpha-Pregnane-3,20-dione <=> NADPH + H+ + Progesterone (rxn01583; conditional)
NADPH + H+ + Progesterone <=> NADP + 20alpha-Hydroxyprogesterone (rxn01584; conditional)
  requires: 20alpha-hydroxysteroid dehydrogenase (EC 1.1.1.149)
NADPH + H+ + Allopregnan-20alpha-ol-3-one <=> NADP + Allopregnane-3alpha,20alpha-diol (rxn14375; conditional)
  requires: 3alpha-hydroxysteroid dehydrogenase (A-specific) (EC 1.1.1.213)
NADP + Allopregnane-3alpha,20alpha-diol <=> NADPH + H+ + 3-alpha-OH DHP (rxn14179; conditional)
  requires: 20alpha-hydroxysteroid dehydrogenase (EC 1.1.1.149)
NADPH + H+ + 5alpha-Pregnane-3,20-dione <=> NADP + 3-alpha-OH DHP (rxn14124; conditional)
  requires: 3alpha-hydroxysteroid dehydrogenase (A-specific) (EC 1.1.1.213)
Aldosterone <=> Aldosterone hemiacetal (rxn15879; gapfilling)
4-Androsten-11beta-ol-3,17-dione => Cortisol (rxn15896; gapfilling)
UDPglucuronate + 2-Methoxyestrone <=> UDP + H+ + 2-Methoxyestrone 3-glucuronide (rxn03025; conditional)
UDPglucuronate + 2-Methoxyestradiol-17beta <=> UDP + H+ + 2-Methoxy-estradiol-17beta 3-glucuronide (rxn03026; conditional)
NADPH + H+ + 4,5beta-Dihydrocortisone <=> NADP + Urocortisone (rxn03300; conditional)
  requires: 3alpha-hydroxysteroid dehydrogenase (B-specific) (EC 1.1.1.50)
NADP + Urocortisol <=> NADPH + H+ + 5beta-Pregnane-11beta,17alpha,21-triol-3,20-dione (rxn03303; conditional)
  requires: 3alpha-hydroxysteroid dehydrogenase (B-specific) (EC 1.1.1.50)
O2 + 2 H+ + Progesterone + Reducedferredoxin <=> H2O + 11beta-Hydroxyprogesterone + Oxidizedferredoxin (rxn06133; conditional)
NADPH + H+ + Allopregnane-21-ol-3,20-dione <=> NADP + 5-alpha-THDOC (rxn14176; conditional)
  requires: 3alpha-hydroxysteroid dehydrogenase (A-specific) (EC 1.1.1.213)
NADPH + H+ + DOC <=> NADP + Allopregnane-21-ol-3,20-dione (rxn14322; conditional)